Viral appropriation of cellular nucleocytoplasmic transport
Viral Appropriation: Laying Claim to Host Nuclear Transport Machinery. Tanner M. Tessier, et al. Cells. 2019 Jun;8(6):559. PMC6627039, Figure 1

Viral appropriation of cellular nucleocytoplasmic transport. (A) Classical protein nuclear import mediated by Importin-α (Imp-α; green) and Importin-β (Imp-β; blue), and nuclear export pathways mediated by Crm1 (pink). (B–F) Selected examples of viruses perturbing or utilizing different components of the nuclear transport pathway. (B) Viruses can utilize the classical Imp-α/β pathway, Imp-β directly, the nuclear pore complex (NPC), or transportin through a PY-nuclear localization signal (PY-NLS) for nuclear import as well as Crm1 for nuclear export. (C) Viral proteins can perturb global nuclear transport by altering the dynamics of the NPC though the degradation or phosphorylation of nucleoporins (Nups). (D) Preventing nuclear import, or promoting export, of cellular proteins such as signal transducer and activator of transcription 1 (STAT1), interferon regulatory factor 3 (IRF3), or nuclear factor-kappa B (NF-κB) can block the antiviral innate immune response. (E) Venezuelan equine encephalitis virus (VEEV) capsid protein forms a tetrameric complex with Imp-α/β and Crm1 that “clogs” the NPC blocking import of other cellular proteins. (F) During hepatitis C virus (HCV) infection, key Nups are recruited to the membranous web, forming a “viral NPC”, to regulate transport of cellular and viral proteins as well as block access of pattern recognition receptors (PRRs) such as melanoma differentiation-associated protein 5 (MDA5) and retinoic acid-inducible gene I (RIG-I). Figure created with BioRender.

Text mining of the figure suggests these Homo sapiens genes: IRF3, STAT1, NUP62, NUP98, NUP153, NES, NDC1, NUP155
